Regulation of hematopoietic stem cell proliferation enabled by sart3 Drer
GO-CAM causal activity model. Organism: Danio rerio.

Activities:
1. activity of sart3 [mutant phenotype: PMID 34611130]
   is causally upstream of or within regulation of hematopoietic stem cell proliferation [mutant phenotype: PMID 34611130]

2. activity of sart3 [mutant phenotype: PMID 34611130]
   is causally upstream of or within hematopoietic stem cell homeostasis [mutant phenotype: PMID 34611130]

3. activity of tp53 [genetic interaction: PMID 34611130]
   is causally upstream of or within hematopoietic stem cell homeostasis [genetic interaction: PMID 34611130]

4. activity of sart3 [genetic interaction: PMID 34611130]
   is causally upstream of or within regulation of intrinsic apoptotic signaling pathway by p53 class mediator [genetic interaction: PMID 34611130]

5. activity of tp53 [genetic interaction: PMID 34611130]
   is causally upstream of or within regulation of intrinsic apoptotic signaling pathway by p53 class mediator [genetic interaction: PMID 34611130]
Other statements:
- hematopoietic stem cell homeostasis
- molecular_function
- regulation of intrinsic apoptotic signaling pathway by p53 class mediator
- sart3

Gene products: sart3, tp53